MNXR180480: Arginosuccinate Synthase

Reaction: diphosphate (MNXM11) + Arginosuccinate (MNXM491580) + AMP (MNXM728294) = aspartic acid (MNXM1364495) + ATP (MNXM3) + L-citrulline (MNXM732471)
Not balanced or not checked.
EC numbers: 6.3.4.5 (argininosuccinate synthase)

The same reaction in each source database:
- ModelSEED rxn33988 (Arginosuccinate Synthase; JM_Cre_372): ATP + Citrulline + Aspartate = PPi + AMP + Arginosuccinate
